Automatic matches of the figure's words to Homo sapiens gene names (unchecked): BAD, BID, BIK, HRK, BMF, BAX

Caption: The BCL-2-regulated apoptotic pathway. The BH3-only proteins trigger the apoptotic cascade by either binding the BCL-2-like pro-survival proteins, displacing the BAX/BAK-like proteins, or alternatively in the case of certain members (e.g., BIM, BID, PUMA), by directly engaging and activating BAX/BAK. These events lead to BAX/BAK oligomerization followed by mitochondrial outer membrane permeabilisation, caspase activation and death. Figure created with Biorender.com.
Paper: Co-Operativity between MYC and BCL-2 Pro-Survival Proteins in Cancer. Walter Douglas Fairlie, et al. Int J Mol Sci. 2021 Mar;22(6):2841. PMC8000576, Figure 1
Pathway figure: BCL-2-regulated apoptotic pathway
